EC 5.5.1.16: halimadienyl-diphosphate synthase

Reaction catalysed:
- geranylgeranyl diphosphate = tuberculosinyl diphosphate
Other names: tuberculosinol diphosphate synthase
Comments:
- Found in pathogenic prokaryotes such as Mycobacterium tuberculosis but not in non-pathogens such as Mycobacterium smegmatis so may play a role in pathogenicity.
- The product of the reaction is subsequently dephosphorylated yielding tuberculosinol (halima-5,13-dien-15-ol).
Class: Isomerases (EC 5.-.-.-) > Intramolecular lyases (EC 5.5.-.-) > Intramolecular lyases (EC 5.5.1.-)
Rhea reactions: geranylgeranyl diphosphate = tuberculosinyl diphosphate (RHEA:25621)
Cofactors recorded on its proteins: Mg(2+) (1)

Swiss-Prot proteins (1 in 1 organisms):
- Mycobacterium tuberculosis (strain ATCC 25618 / H37Rv): Rv3377c (O50406)
